Regulon: LexA regulon
Species: Gluconacetobacter diazotrophicus PAl 5
Database: RegPrecise 3
Biological process: SOS response
Effector: DNA damage
Regulator family: LexA
Regulator locus tag: Gdia_0145
Regulog: LexA - Rhodospirillales
Regulator type: Transcription factor
Regulation mode: repressor
Size: 6 genes in 6 operons
Method: comparative genomics reconstruction; positions are relative to the first gene's start codon

Regulated operons:
- PF04055. Site: GTTCCCGTTTTGTTC at -47 (score 5.5). Genes: PF04055 (Gdia_3517): Radical SAM domain protein.
- recA. Site: GATCATGTTTTGTTC at -135 (score 4.5). Genes: recA (Gdia_0513): Recombinase A.
- lexA. Site: GTTTCCTGTTTGTTC at -71 (score 4.5). Genes: lexA (Gdia_0145): SOS-response repressor and protease LexA (EC 3.4.21.88).
- yoaA. Site: GTGCCCTATATGTTC at -20 (score 4.3). Genes: yoaA (Gdia_0269): DinG family ATP-dependent helicase.
- recG. Site: GGTTTCGTTTTGTTC at -111 (score 4.5). Genes: recG (Gdia_0107): ATP-dependent DNA helicase RecG (EC 3.6.1.-).
- uvrA. Site: GAACAGAGTATGAAC at -65 (score 1.6). Genes: uvrA (Gdia_0538): Excinuclease ABC subunit A.
